Kinase signaling cascades: an updated mechanistic landscape
Kinase signaling cascades: an updated mechanistic landscape. Ruth Nussinov, et al. Chem Sci. 2025 Aug 19;16(35). PMC12378555, F5

Four primary MAPK pathways. The four major mammalian MAPK pathways include the Ras/ERK, p38 MAPK, JNK, and ERK5 pathways. These MAPK pathways are initiated by extracellular stimuli, such as growth factors, cytokines, UV irradiation, and internal or external processes of oxidative stress. These signals cascade to activators, including Ras family proteins, such as H-Ras, N-Ras, and K-Ras; Rho family proteins, such as Rac1 and Cdc42; adapter proteins, such as TRAF2 and TRAF6; and non-receptor protein tyrosine kinases, such as Src. These activators then convey the signal to downstream protein kinases, which activate a cascade involving at least three kinases: MAP3K, MAP2K, and MAPK. In the Ras/ERK pathway, Rafs (MAP3Ks) activate MEK1/2 (MAP2Ks), which then activate ERK1/2 (MAPKs). Other MAP3Ks, including MEKKs, ASKs, MLKs, and TAK1, activate MEK3/6 (or MKK3/6) and MEK4/7 (or MKK4/7), which then activate p38α/β/γ/δ and JNK1/2/3, respectively, in the p38 MAPK and JNK pathways. In the ERK5 pathway, Src activates MEKK2 and MEKK3, which then activate MEK5 (or MKK5) and subsequently ERK5. The MAPK pathways activate multiple cytoplasmic proteins and nuclear transcription factors, resulting in various biological functions. Abbreviations: ASK, apoptosis signal-regulating kinase; MEKK, MEK kinase; MLK, mixed lineage kinase; TAK1, transforming growth factor-β-activated kinase 1; TRAF, tumor necrosis factor receptor-associated factor

Candidate Homo sapiens genes, from OCR of the figure and alias matching: HRAS, TRAF6, TRAF2, RAC1, CDC42, SRC
